Organism: Homo sapiens
Source: PhosphoSitePlus regulatory sites

Modified sites with a known effect (1):
- Y595 phosphorylation: SEMPVPDyTSIHIVQ | domain GHBP | function: molecular association, regulation | protein binding: SOCS2 (induced) | note: The following proteins have been pulled-down by GHR_Y595 beads: CRL5-SOCS2 E3 ligase complex (SOCS2, EloB, EloC, Cul5, Rbx2) ,  and  Cul1, FBXO31, Rbx1, Skp1, CISH, CSK and NEDD8 | PMID 25505247

Protein: GHR (growth hormone receptor)
Protein type: Membrane protein, integral; Receptor, cytokine
UniProt: P10912
